AT1G23500, GDSL esterase/lipase (Arabidopsis thaliana)

Lipid-related gene in the LIPID MAPS Proteome Database (LMP010253). Gene ID 838958. UniProt Q9ZUE4.

Synonyms: F28C11.13
Alternate names: GDSL esterase/lipase
EC Number: 3.1.1.-
Similarity: Belongs to the 'GDSL' lipolytic enzyme family. {ECO:0000305}.
Subcellular Location: Secreted {ECO:0000305}.
BioCyc pathways: triacylglycerol degradation
GO function: lipase activity (IEA)
GO process: lipid catabolic process (IEA)
GO component: extracellular region (IEA)
Domains: Lipase, GDSL; Lipase, GDSL, active site